C1b-C1y:*-O2x:C1z+O1a-C1y+O1a; C1z-C1y:O2x-*:C1b+C1y+O1a-C1y+C1y+O1a; O2x-O2x:C1z+*-*+C1y:C1y-C1y
KEGG reaction class RC00376 (atom-type changes at the reaction centre, the different atoms and the matched atoms)

Substrate-product pairs
  D-Glucuronate / D-Fructuronate
  D-Galacturonate / D-Tagaturonate
  6-Deoxy-6-sulfo-D-fructose / 6-Sulfo-beta-D-quinovose
  D-Fructose 6-phosphate / D-Mannose 6-phosphate
  D-Fructose / alpha-D-Glucose
  beta-D-Glucose 6-phosphate / beta-D-Fructose 6-phosphate
  D-Mannose 6-phosphate / beta-D-Fructose 6-phosphate
  D-Allose 6-phosphate / D-Allulose 6-phosphate
  D-Fructose / D-Mannose
  Kanosamine 6-phosphate / Aminofructose 6-phosphate
  D-Fructose 6-phosphate / alpha-D-Glucose 6-phosphate
  D-Fructose 6-phosphate / D-Glucose 6-phosphate
  D-Tagatose 6-phosphate / D-Galactose 6-phosphate
  alpha-D-Glucose / alpha-D-Fructofuranose
  alpha-D-Glucose 6-phosphate / beta-D-Fructose 6-phosphate

Reactions
  D-Glucuronate <=> D-Fructuronate (R01482)
  D-Galacturonate <=> D-Tagaturonate (R01983)
  6-Sulfo-beta-D-quinovose <=> 6-Deoxy-6-sulfo-D-fructose (R10765)
  D-Mannose 6-phosphate <=> D-Fructose 6-phosphate (R00772)
  alpha-D-Glucose <=> D-Fructose (R00878)
  beta-D-Glucose 6-phosphate <=> beta-D-Fructose 6-phosphate (R03321)
  D-Mannose 6-phosphate <=> beta-D-Fructose 6-phosphate (R01819)
  D-Allose 6-phosphate <=> D-Allulose 6-phosphate (R09030)
  D-Mannose <=> D-Fructose (R00877)
  Kanosamine 6-phosphate <=> Aminofructose 6-phosphate (R06589)
  alpha-D-Glucose 6-phosphate <=> D-Fructose 6-phosphate (R13199)
  D-Glucose 6-phosphate <=> D-Fructose 6-phosphate (R00771)
  D-Galactose 6-phosphate <=> D-Tagatose 6-phosphate (R03240)
  alpha-D-Glucose <=> alpha-D-Fructofuranose (R00307)
  alpha-D-Glucose 6-phosphate <=> beta-D-Fructose 6-phosphate (R02740)

Pathways
  Glycolysis / Gluconeogenesis (rn00010)
  Pentose phosphate pathway (rn00030)
  Pentose and glucuronate interconversions (rn00040)
  Fructose and mannose metabolism (rn00051)
  Galactose metabolism (rn00052)
  Starch and sucrose metabolism (rn00500)
  Amino sugar and nucleotide sugar metabolism (rn00520)
  Biosynthesis of ansamycins (rn01051)
  Metabolic pathways (rn01100)
  Biosynthesis of secondary metabolites (rn01110)
  Microbial metabolism in diverse environments (rn01120)
  Carbon metabolism (rn01200)
  Biosynthesis of cofactors (rn01240)
  Biosynthesis of nucleotide sugars (rn01250)

Orthologs
  xylose isomerase [EC:5.3.1.5] (K01805)
  ribose 5-phosphate isomerase B [EC:5.3.1.6] (K01808)
  mannose-6-phosphate isomerase [EC:5.3.1.8] (K01809)
  glucose-6-phosphate isomerase [EC:5.3.1.9] (K01810)
  glucuronate isomerase [EC:5.3.1.12] (K01812)
  galactose-6-phosphate isomerase [EC:5.3.1.26] (K01819)
  L-rhamnose isomerase / sugar isomerase [EC:5.3.1.14 5.3.1.-] (K01820)
  glucose-6-phosphate isomerase, archaeal [EC:5.3.1.9] (K06859)
  transaldolase / glucose-6-phosphate isomerase [EC:2.2.1.2 5.3.1.9] (K13810)
  glucose/mannose-6-phosphate isomerase [EC:5.3.1.9 5.3.1.8] (K15916)
  mannose-1-phosphate guanylyltransferase / mannose-6-phosphate isomerase [EC:2.7.7.13 5.3.1.8] (K16011)
  sulfoquinovose isomerase [EC:5.3.1.31] (K18479)
